MNXR109975: mannosyl-oligosaccharide 1,3-1,6-alpha-mannosidase

Reaction: 2 alpha-D-mannopyranose (MNXM1364106) + G00014 (MNXM7900) = G00013 (MNXM9313) + 2 H2O (WATER)
Not balanced or not checked.
Compounds:
- alpha-D-mannopyranose (MNXM1364106; chebi:28729), C6H12O6, charge 0, SMILES OC[C@H]1O[C@H](O)[C@@H](O)[C@@H](O)[C@@H]1O
- G00014 (MNXM7900; keggG:G00014)
- G00013 (MNXM9313; keggG:G00013)
- H2O (WATER; mnx:WATER), H2O, charge 0, SMILES [H]O[H]
EC numbers: 3.2.1.114 (mannosyl-oligosaccharide 1,3-1,6-alpha-mannosidase)

The same reaction in each source database:
- KEGG R05984: G00013 + 2 H2O <=> G00014 + 2 alpha-D-Mannose
